Pathway figure: Gene networks analysis of quercetin–resveratrol modulated genes suggest IGF1 and BCL2 as key signaling nodes associated with anti-PCa effects
Paper: Quercetin–Resveratrol Combination for Prostate Cancer Management in TRAMP Mice. Chandra K. Singh, et al. Cancers (Basel). 2020 Aug;12(8):2141. PMC7465013, F5
Possible Homo sapiens genes, matched automatically to the figure's text: MSX1, NRIP1, TMPRSS2, AIP, CAV2, ETV1, IGFBP3, IGFBP7, TUBB

Caption: Gene networks analysis of quercetin–resveratrol modulated genes suggest IGF1 and BCL2 as key signaling nodes associated with anti-PCa effects. Differentially expressed genes from PCa PCR array with cut-off criteria of ≥2-fold change in any one treatment group with statistically significant change (p < 0.05), and ≥ 1.5-fold change in any other group (total 22 genes) were uploaded in Ingenuity Pathway Analysis (IPA) software. (a) Gene network 1 indicating IGF1 inhibition as a key player interacting with most of the genes in the network. (b) Gene network 2 indicating BCL2 inhibition as another important player interacting with most of the genes in the network. Red indicates upregulated genes, green indicates downregulated genes, and uncolored nodes indicate genes not included in the PCR array but appeared during IPA analysis to connect the genes of the network. Solid lines indicate robust interactions, whereas dashed lines are significant but less frequent. (c) Immunoblot analyses of IGFBP3 and IGFBP7 proteins. TUBB and ACTB were used as a loading control.
